COL15A1: pathway-derived functional interactions
Reactome functional interaction network. Organism: Homo sapiens.

COL15A1 acts on [catalysis, same complex] FYN.
COL15A1 is acted on by [catalysis, same complex, shared input] PTK2, PTK2B.
COL15A1 is acted on by [catalysis] CRTAP, P3H1, PPIB.
COL15A1 is functionally linked, without direction, to [same complex, shared input] ACTB, ACTBL2, ACTG1, ACTN1, ACTN2, ACTN4, CAV1, DMBT1, FLNA, FLNB, ITGA1, ITGA10, ITGA11, ITGA2, ITGA2B, ITGA3, ITGA4, ITGA5, ITGA6, ITGA7, ITGA8, ITGA9, ITGAD, ITGAE, ITGAL, ITGAM, ITGAV, ITGAX, ITGB1, ITGB2, ITGB4, ITGB5, ITGB6, ITGB7, ITGB8, ITGBL1, SERPINH1, VCL.
COL15A1 is functionally linked, without direction, to [same complex] FN1, LAMA1, LAMA2, LAMA3, LAMA4, LAMA5, LAMB1, LAMB2, LAMB3, LAMB4, LAMC1, LAMC2, LAMC3, NTN4.
COL15A1 is functionally linked, without direction, to [shared input] COL18A1, LIMS1, PARVA, PARVB.